Left side:
- 2 x cob(I)yrinate a,c diamide [cob(I)yrinate a,c diamide(5−)]: CHEBI:58575; formula C45H56CoN6O12, charge -5; SMILES CC1=C2N3[C@H]([C@H](CC(=O)[O-])[C@@]2(C)CCC(=O)[O-])[C@]2(C)[N+]4=C(C(C)=C5[N+]6=C(C=C7[N+](=C1[C@@H](CCC(=O)[O-])C7(C)C)[Co-3]364)[C@@H](CCC(=O)[O-])[C@]5(C)CC(N)=O)[C@@H](CCC(=O)[O-])[C@]2(C)CC(N)=O
- FMN [FMN(3−)]: CHEBI:58210; formula C17H18N4O9P, charge -3; SMILES Cc1cc2nc3c(=O)[n-]c(=O)nc-3n(C[C@H](O)[C@H](O)[C@H](O)COP(=O)([O-])[O-])c2cc1C
- 3 x H(+) [hydron]: CHEBI:15378; formula H, charge 1; SMILES [H+]
Right side:
- 2 x cob(II)yrinate a,c diamide [cob(II)yrinic acid a,c diamide(4−)]: CHEBI:58537; formula C45H56CoN6O12, charge -4; SMILES CC1=C2N3[C@H]([C@H](CC(=O)[O-])[C@@]2(C)CCC(=O)[O-])[C@]2(C)[N+]4=C(C(C)=C5[N+]6=C(C=C7[N+](=C1[C@@H](CCC(=O)[O-])C7(C)C)[Co-2]364)[C@@H](CCC(=O)[O-])[C@]5(C)CC(N)=O)[C@@H](CCC(=O)[O-])[C@]2(C)CC(N)=O
- FMNH2 [FMNH2(2−)]: CHEBI:57618; formula C17H21N4O9P, charge -2; SMILES Cc1cc2c(cc1C)N(C[C@H](O)[C@H](O)[C@H](O)COP(=O)([O-])[O-])c1[nH]c(=O)[nH]c(=O)c1N2
Reaction SMILES (left to right): C/C1=C2/N3[C@H]([C@H](CC(=O)[O-])[C@@]2(C)CCC(=O)[O-])[C@]2(C)/[N+]4=C(C(/C)=C5\[N+]6=C(/C=C7\[N+](=C1[C@@H](CCC(=O)[O-])C7(C)C)[Co-3]364)[C@@H](CCC(=O)[O-])[C@]5(C)CC(N)=O)\[C@@H](CCC(=O)[O-])[C@]2(C)CC(N)=O.C/C1=C2/N3[C@H]([C@H](CC(=O)[O-])[C@@]2(C)CCC(=O)[O-])[C@]2(C)/[N+]4=C(C(/C)=C5\[N+]6=C(/C=C7\[N+](=C1[C@@H](CCC(=O)[O-])C7(C)C)[Co-3]364)[C@@H](CCC(=O)[O-])[C@]5(C)CC(N)=O)\[C@@H](CCC(=O)[O-])[C@]2(C)CC(N)=O.CC1=C(C)C=C2C(=C1)/N=C1/C(=O)[N-]C(=O)N=C1N2C[C@H](O)[C@H](O)[C@H](O)COP(=O)([O-])[O-].[H+].[H+].[H+]>>C/C1=C2/N3[C@H]([C@H](CC(=O)[O-])[C@@]2(C)CCC(=O)[O-])[C@]2(C)/[N+]4=C(C(/C)=C5\[N+]6=C(/C=C7\[N+](=C1[C@@H](CCC(=O)[O-])C7(C)C)[Co-2]364)[C@@H](CCC(=O)[O-])[C@]5(C)CC(N)=O)\[C@@H](CCC(=O)[O-])[C@]2(C)CC(N)=O.C/C1=C2/N3[C@H]([C@H](CC(=O)[O-])[C@@]2(C)CCC(=O)[O-])[C@]2(C)/[N+]4=C(C(/C)=C5\[N+]6=C(/C=C7\[N+](=C1[C@@H](CCC(=O)[O-])C7(C)C)[Co-2]364)[C@@H](CCC(=O)[O-])[C@]5(C)CC(N)=O)\[C@@H](CCC(=O)[O-])[C@]2(C)CC(N)=O.CC1=C(C)C=C2C(=C1)NC1=C(NC(=O)NC1=O)N2C[C@H](O)[C@H](O)[C@H](O)COP(=O)([O-])[O-]
Status: approved, chemically balanced.

Literature: PMID:12195810, PMID:1429467

These participants make up RHEA:24300: 2 cob(I)yrinate a,c diamide + FMN + 3 H(+) = 2 cob(II)yrinate a,c diamide + FMNH2
Cross-references: KEGG R05218
Comment: This reaction can occur spontaneously.
Specific form of: 2 cob(II)yrinate a,c diamide-[corrinoid adenosyltransferase] + reduced [electron-transfer flavoprotein] = 2 cob(I)yrinate a,c diamide-[corrinoid adenosyltransferase] + oxidized [electron-transfer flavoprotein] + 3 H(+) (RHEA:56804)
